Pcsk7 (MGI:MGI:107421)
GO-CAM causal activity model. Organism: Mus musculus.

Annotated activities:
- Pcsk7 acts causally upstream of or within protein processing [sequence orthology: PMID 15606899]
- Pcsk7 has peptidase activity [sequence orthology: PMID 15606899]